Extracellular Vesicles in Sickle Cell Disease: A Promising Tool
Extracellular Vesicles in Sickle Cell Disease: A Promising Tool. Yann Lamarre, et al. Bioengineering (Basel). 2022 Sep;9(9):439. PMC9495982, F2

Physiological coagulation cascade activation, vasoregulation, and diapedesis. (A) Coagulation cascade relies on the activation several factors and is composed of two pathways, the intrinsic, and the extrinsic one, which both lead to the common final pathway; (B) Vasoregulation is mainly regulated by the balance between the vasoconstrictor endothelin-1 (ET-1), and the vasodilator nitric oxide (NO), which inhibits ET-1; (C) During diapedesis, free circulating neutrophil are tethered, then they start rolling slower and slower due to their tethers and slings, until their firm arrest. Hereafter they crawl to find the exit location where they are extravasated.
